MNXR183187: reaction in the MetaNetX namespace

Reaction: 2 Reduced flavoprotein + 6-deoxoteasterone + 2 O2 = 2 Oxidized flavoprotein + teasterone + 3 H2O
Not balanced or not checked.
Compounds:
- Reduced flavoprotein (MNXM728241; seedM:cpd12238)
- 6-deoxoteasterone (MNXM735212; chebi:20716), C28H50O3, charge 0, SMILES CC(C)[C@H](C)[C@@H](O)[C@H](O)[C@@H](C)[C@H]1CC[C@H]2[C@@H]3CC[C@H]4C[C@@H](O)CC[C@]4(C)[C@H]3CC[C@]12C
- O2 (MNXM735438; chebi:15379), O2, charge 0, SMILES O=O
- Oxidized flavoprotein (MNXM729105; seedM:cpd12264)
- teasterone (MNXM740746; chebi:26863), C28H48O4, charge 0, SMILES CC(C)[C@H](C)[C@@H](O)[C@H](O)[C@@H](C)[C@H]1CC[C@H]2[C@@H]3CC(=O)[C@H]4C[C@@H](O)CC[C@]4(C)[C@H]3CC[C@]12C
- H2O (WATER; mnx:WATER), H2O, charge 0, SMILES [H]O[H]

The same reaction in each source database:
- ModelSEED rxn39810: 2 O2 + 2 Reduced flavoprotein + 6-Deoxoteasterone = 3 H2O + 2 Oxidized flavoprotein + Teasterone
